Organism: Halorhodospira halophila (strain DSM 244 / SL1) (Ectothiorhodospira halophila (strain DSM 244 / SL1))

Member: Light-independent protochlorophyllide reductase subunit B, gene bchB (Hhal_1636), UniProt A1WXI8, EC 1.3.7.7
  chlorophyllide a + oxidized 2[4Fe-4S]-[ferredoxin] + 2 ADP + 2 phosphate = protochlorophyllide a + reduced 2[4Fe-4S]-[ferredoxin] + 2 ATP + 2 H2O [RHEA:28202]
  Cofactors: [4Fe-4S] cluster
  Evidence for the pathway: by sequence model
Member: Light-independent protochlorophyllide reductase iron-sulfur ATP-binding protein, gene bchL (Hhal_1634), UniProt A1WXI6, EC 1.3.7.7
  chlorophyllide a + oxidized 2[4Fe-4S]-[ferredoxin] + 2 ADP + 2 phosphate = protochlorophyllide a + reduced 2[4Fe-4S]-[ferredoxin] + 2 ATP + 2 H2O [RHEA:28202]
  Cofactors: [4Fe-4S] cluster
  Function: Component of the dark-operative protochlorophyllide reductase (DPOR) that uses Mg-ATP and reduced ferredoxin to reduce ring D of protochlorophyllide (Pchlide) to form chlorophyllide a (Chlide). This reaction is light-independent. The L component serves as a unique electron donor to the NB-component of the complex, and binds Mg-ATP.
  Evidence for the pathway: by sequence model
Member: Light-independent protochlorophyllide reductase subunit N, gene bchN (Hhal_1637), UniProt A1WXI9, EC 1.3.7.7
  chlorophyllide a + oxidized 2[4Fe-4S]-[ferredoxin] + 2 ADP + 2 phosphate = protochlorophyllide a + reduced 2[4Fe-4S]-[ferredoxin] + 2 ATP + 2 H2O [RHEA:28202]
  Cofactors: [4Fe-4S] cluster
  Evidence for the pathway: by sequence model

Pathway: bacteriochlorophyll biosynthesis (light-independent) (porphyrin-containing compound metabolism) in Halorhodospira halophila (strain DSM 244 / SL1) (Ectothiorhodospira halophila (strain DSM 244 / SL1)).
